A human disease entry

Genes
* EIF2AK3 (eukaryotic translation initiation factor 2 alpha kinase 3)

Pathways
* Protein processing in endoplasmic reticulum (hsa04141)

The disease described above: Wolcott-Rallison syndrome
KEGG disease H00766
Category: Endocrine and metabolic disease

Wolcott-Rallison syndrome is a rare autosomal recessive disorder characterized by neonatal insulin-requiring diabetes and associated with skeletal dysplasia and growth retardation. Diabetes appears during the first months of life in most patients and major skeletal manifestations include the long bones, pelvis and vertebrae. Liver is also affected in the disease.

Classification
* Human diseases in ICD-11 classification > 05 Endocrine, nutritional or metabolic diseases > Endocrine diseases > Diabetes mellitus > 5A13  Diabetes mellitus, other specified type

Cross-references
* ICD-11: 5A13.6
* MeSH: C536739
* OMIM: 226980

References
* Julier C and Nicolino M. Wolcott-Rallison syndrome. Orphanet J Rare Dis 5:29 (2010) doi:10.1186/1750-1172-5-29
* Iyer S et al. Wolcott-Rallison syndrome: a clinical and genetic study of three children, novel mutation in EIF2AK3 and a review of the literature. Acta Paediatr 93:1195-201 (2004) doi:10.1111/j.1651-2227.2004.tb02748.x
* Brickwood S et al. Wolcott-Rallison syndrome: pathogenic insights into neonatal diabetes from new mutation and expression studies of EIF2AK3. J Med Genet 40:685-9 (2003) doi:10.1136/jmg.40.9.685
